MNXR162770: reaction in the MetaNetX namespace

Reaction: 5-hydroxylevulinc acid (MNXM1093185) + CO2 (MNXM13) = 2-hydroxy-3-oxoadipate (MNXM1093192)
Not balanced or not checked.
Compounds:
- 5-hydroxylevulinc acid (MNXM1093185; biggM:hla)
- CO2 (MNXM13; chebi:16526), CO2, charge 0, SMILES O=C=O
- 2-hydroxy-3-oxoadipate (MNXM1093192; biggM:hoa)

The same reaction in each source database:
- BiGG SR1: CO2 CO2 + 5-hydroxylevulinc acid = 2-hydroxy-3-oxoadipate
